dub (ZFIN:ZDB-GENE-060825-81)
GO-CAM causal activity model. Organism: Danio rerio.

Annotated activities:
- dub acts causally upstream of or within cilium assembly [PMID 17013396]
- dub has no recorded molecular function [GO_REF:0000015]
- dub acts causally upstream of or within heart jogging [PMID 17013396]
- dub acts causally upstream of or within non-canonical Wnt signaling pathway (part of heart development) [PMID 17013396]
- dub acts causally upstream of or within determination of left/right symmetry [PMID 17013396]
- dub acts causally upstream of or within heart looping [PMID 17013396]
Other statements:
- dub has no recorded location [GO_REF:0000015]